Candidate Homo sapiens genes, from OCR of the figure and alias matching: DLX5, NEUROD1, ASCL1, NEUROD6, NGFR, RET
Candidate Mus musculus genes, from OCR of the figure and alias matching: Dlx5, Neurod1, Ascl1, Neurod6, Ngfr, Ret

Caption: Ingenuity Pathway Analysis software was used to analyze the activation of upstream regulatory effect pathways associated with ‘nervous system development and function’.
Paper: Study of the pathology and the underlying molecular mechanism of tissue injury around hematoma following intracerebral hemorrhage. Jinglei Wang, et al. Mol Med Rep. 2021 Oct;24(4):702. PMC8365418, F10
Pathway figure: Study of the pathology and the underlying molecular mechanism of tissue injury around hematoma following intracerebral hemorrhage
